Rexo2 (MGI:MGI:1888981)
GO-CAM causal activity model. Organism: Mus musculus.

Annotated activities:
- Rexo2 has 3'-5' exonuclease activity [PMID 10851236]
- Rexo2 acts causally upstream of or within nucleobase-containing compound metabolic process [PMID 10851236]
Other statements:
- Rexo2 (located in mitochondrion (part of brain)) [PMID 14651853]
- Rexo2 (located in mitochondrion (part of heart)) [PMID 14651853]
- Rexo2 (located in mitochondrion (part of liver)) [PMID 14651853]
- Rexo2 (located in mitochondrion (part of metanephros)) [PMID 14651853]
- Rexo2 (located in mitochondrion) [PMID 18614015]